Pathway figure: Roles of the RAAS in health and COVID-19: A better and worse scenarios—(A) Basal angiotensin system
Paper: Does Angiotensin II Peak in Response to SARS-CoV-2?. Léder Leal Xavier, et al. Front Immunol. 2020;11:577875. PMC7842149, F1
Candidate Homo sapiens genes, from OCR of the figure and alias matching: ACE, ACE2, GRAP, TMPRSS2, ADAM17
Candidate Mus musculus genes, from OCR of the figure and alias matching: Ace, Ace2, Ang2, Ang4, Ang6, Ang3, Ang5, Grap, Tmprss2, Adam17

Caption: The roles of the RAAS in health and COVID-19: A better and worse scenarios—(A) Basal angiotensin system. Figure representing the classic RAAS pathway. Angiotensin I (ANG I) is produced from angiotensinogen by renin. ANG I is converted to Angiotensin II (ANG II) by Angiotensin-Converting Enzyme (ACE). ANG II exerts its actions by binding to AT1R. Angiotensin-Converting Enzyme 2 (ACE2), is responsible for converting ANG I to Angiotensin 1-9 (ANG 1-9) and ANG II to Angiotensin 1-7 (ANG 1-7). ANG 1-7 has opposite effects to ANG II, counterbalancing ANG II physiological outcome. ADAM 17 and TPMRSS2 are sheddases responsible for cleaving tACE2 into its soluble form, sACE2. ADAM17 cleaves tACE2 in a constitutively manner, while TMPRSS2 is implicated in SARS-CoV-2 infection, supporting virus entry the cell host. (B) COVID-19 Best Scenario (for a better understanding, follow the order of numbers). Increased TMPRSS2 activity due to viral entry resulting in reduced tACE2 and consequent increase in sACE2, unable to convert ANG II in ANG 1-7. This will lead to increased ANG II levels, and increased AT1R activation, resulting in higher ADAM-17 activity. Higher ADAM-17 activity will increase biologically active sACE2 levels, able to convert ANG II in ANG 1-7, resulting in no alteration in ANG 1-7 levels. In this scenario, the intense tACE2 cleavage promoted by ANG II/AT1R/ADAM-17 axis will reduce virus entry into the cells. (C) COVID-19 Worst Scenario Note that this scenario is closely related to an incapacity in promote the ANG II peak or AT1R down-regulation, as suggested to the use of ACE inhibitors, genetic factors (i.e. A blood type), diabetes mellitus and cardiovascular diseases. (for a better understanding, follow the order of numbers). Increased TMPRSS2 activity due to viral entry resulting in a mild reduction tACE2 as well as a mild increase in sACE2, unable to convert ANG II into ANG 1-7. Consequently, ANG II levels will remain equal or even decrease, as well as AT1R activation, and resulting in ANG 1-7 decrease. In this scenario, the equal or low levels of ANG II, AT1R, and ADAM-17 activities will be associated to a mild decrease in tACE2 and a substantial increase in sACE2 produced by TPMRSS2, increasing the virus entry into the cells.
